CPSF2
Organism: Homo sapiens
Identifier: Q9P2I0
Protein name: Cleavage and polyadenylation specificity factor subunit 2

Regulation collected from pathway and interaction resources:
1. CSTF2 (Cleavage stimulation factor subunit 2) activates CPSF2 [SPIKE, Wang; PMID 18688255]
2. Signalling regulators without a cited paper, each activates CPSF2: AAAS, CSTF1, CSTF3, NUP153, NUP155, NUP188, NUP205, NUP210, NUP214, NUP35, NUP42, NUP43, NUP50, NUP85, NUP88, NUP93, NUP98, PABPN1, POM121, RAE1, RANBP2, SEH1L, TPR [Wang]
3. YY1 (Transcriptional repressor protein YY1) induces transcription of CPSF2 [DoRothEA-A, HOCOMOCO, JASPAR, ORegAnno, DoRothEA confidence A; PMID 22951020]
4. Binding partners, no direction known: CPSF1 [HINT, Wang; PMID 31810758, 35177536]; CPSF3 [HINT, Wang; PMID 18688255, 26496610, 32029631, 33961781, 35177536]; RNPS1 [HINT, SPIKE; PMID 17353931, 26496610, 17145710]; SYMPK [HINT, IntAct, SPIKE; PMID 18288197, 18688255, 26496610, 32029631, 33961781, 35177536]; WWOX [DOMINO, SPIKE; PMID 16055720]

Intercellular roles and location: intracellular